Pathway: peptidoglycan recycling
Organism: Shewanella sp. (strain MR-4)

Class: Cell wall biogenesis

Member: Anhydro-N-acetylmuramic acid kinase, gene anmK (Shewmr4_2882), UniProt Q0HG64, EC 2.7.1.170
  1,6-anhydro-N-acetyl-beta-muramate + ATP + H2O = N-acetyl-D-muramate 6-phosphate + ADP + H(+) [RHEA:24952]
  Function: Catalyzes the specific phosphorylation of 1,6-anhydro-N-acetylmuramic acid (anhMurNAc) with the simultaneous cleavage of the 1,6-anhydro ring, generating MurNAc-6-P. Is required for the utilization of anhMurNAc either imported from the medium or derived from its own cell wall murein, and thus plays a role in cell wall recycling.
  Evidence for the pathway: by sequence model
Member: Beta-hexosaminidase, gene nagZ (Shewmr4_1726), UniProt Q0HJG7, EC 3.2.1.52
  Hydrolysis of terminal non-reducing N-acetyl-D-hexosamine residues in N-acetyl-beta-D-hexosaminides.
  Location: Cytoplasm
  Evidence for the pathway: by sequence model
